Kinetic measurements of one enzymatic reaction
Homo sapiens: non-specific serine/threonine protein kinase (EC 2.7.11.1).
  forward direction; rate law Inhibition; recombinant; pH 7.2, 25 °C; Ki(Mg2+) 6.1e-05 M, concentration(ATP) 0.001 M, concentration(unknown compound) 1e-06 M, concentration(Mg2+) 0 to 0.003 M
  forward direction; recombinant; pH 7.2, 25 °C; concentration(unknown compound) 1e-06 M, Vmax 8.167e-05 mol s^-1 mol^-1, Km(ATP) 0.000563 M, concentration(ATP) 0 to 0.0075 M

Reaction: ATP + CASK CaM-kinase domain <-> ADP + phosporylated CASK CaM-kinase domain (SABIO-RK)